[cytochrome c]-lysine N-methyltransferase
EC 2.1.1.59
Class: Transferases > Transferring one-carbon groups > Methyltransferases
Systematic name: S-adenosyl-L-methionine:[cytochrome c]-L-lysine N6-methyltransferase
Also called: cytochrome c (lysine) methyltransferase; cytochrome c methyltransferase; cytochrome c-specific protein methylase III; cytochrome c-specific protein-lysine methyltransferase; S-adenosyl-L-methionine:[cytochrome c]-L-lysine 6-N-methyltransferase

## Reaction
- S-adenosyl-L-methionine + [cytochrome c]-L-lysine = S-adenosyl-L-homocysteine + [cytochrome c]-N6-methyl-L-lysine

## Reactions in KEGG
- Protein lysine + S-Adenosyl-L-methionine <=> Protein N6-methyl-L-lysine + S-Adenosyl-L-homocysteine (R03875)
- S-Adenosyl-L-methionine + Protein N6-methyl-L-lysine <=> S-Adenosyl-L-homocysteine + Protein N6,N6-dimethyl-L-lysine (R04866)
- S-Adenosyl-L-methionine + Protein N6,N6-dimethyl-L-lysine <=> S-Adenosyl-L-homocysteine + Protein N6,N6,N6-trimethyl-L-lysine (R04867)
- S-Adenosyl-L-methionine + Cytochrome c L-lysine <=> S-Adenosyl-L-homocysteine + Cytochrome c N6-methyl-L-lysine (R04145)

## Substrates
- S-adenosyl-L-methionine; [cytochrome c]-L-lysine

## Products
- S-adenosyl-L-homocysteine; [cytochrome c]-N6-methyl-L-lysine

## Pathways
- Lysine degradation (map00310)
- Metabolic pathways (map01100)

## Comment
- One of a group of enzymes methylating proteins; see also the family of histone-lysine N-methyltransferases (previously EC 2.1.1.43) and EC 2.1.1.60 calmodulin-lysine N-methyltransferase.

## Orthologs
- [cytochrome c]-lysine N-methyltransferase (CTM1, K18804): budding yeast CTM1

## History
- EC 2.1.1.59 created 1982, modified 1983

## References
- Durban E et al. Cytochrome c-specific protein-lysine methyltransferase from Neurospora crassa. Purification, characterization, and substrate requirements. J Biol Chem 253:1427-35 (1978) PMID:203592
- Nochumson S et al. Cytochrome c-specific protein methylase III from Neurospora crassa. Biochem J 165:11-8 (1977) PMID:196592
- Valentine J and Pettigrew GW. A cytochrome c methyltransferase from Crithidia oncopelti. Biochem J 201:329-38 (1982) PMID:6282265
